MNXR122176: reaction in the MetaNetX namespace

Reaction: vindoline (MNXM1108081) + H2O2 (MNXM732620) + catharanthine (MNXM738262) = alpha-3',4'-anhydrovinblastine radical (MNXM741983) + 2 H2O (WATER)
Mass and charge balanced.
Compounds:
- vindoline (MNXM1108081; chebi:57753), C25H33N2O6, charge 1, SMILES CC[C@]12C=CC[NH+]3CC[C@@]4(C5=C(C=C(OC)C=C5)N(C)[C@H]4[C@@](O)(C(=O)OC)[C@@H]1OC(C)=O)[C@@H]32
- H2O2 (MNXM732620; chebi:16240), H2O2, charge 0, SMILES [H]OO[H]
- catharanthine (MNXM738262; chebi:142675), C21H25N2O2, charge 1, SMILES CCC1=C[C@@H]2C[NH+]3CCC4=C(NC5=CC=CC=C54)[C@@](C(=O)OC)(C2)[C@@H]13
- alpha-3',4'-anhydrovinblastine radical (MNXM741983; metacycM:CPD-21576), C46H56N4O8, charge 2, SMILES CCC1=C[C@H]2C[N+](CCC3=C(NC4=C3C=CC=C4)[C@@](C(=O)OC)(C3=C(OC)C=C4C(=C3)[C@@]35CC[N+]6CC=C[C@@](CC)([C@@H](OC(C)=O)[C@](O)(C(=O)OC)[C@@H]3N4C)[C@H]65)C2)C1
- H2O (WATER; mnx:WATER), H2O, charge 0, SMILES [H]O[H]
EC numbers: 1.11.1

The same reaction in each source database:
- MetaCyc RXN-8201: vindoline + catharanthine + hydrogen peroxide => alpha-3',4'-anhydrovinblastine radical + 2 H2O
